BRL 37344
organism not stated, Comparative Toxicogenomics Database, MeSH C057368

Interactions in context:
- [ICI 118551 binds to and results in decreased activity of ADRB2 protein] affects the reaction [[BRL 37344 binds to and results in increased activity of ADRB3 protein] which results in decreased activity of OXT protein] (PMID 17632099)
- BRL 37344 binds to and results in increased activity of ADRB3 protein (PMID 10344530, 17622774, 17632099)
- [BRL 37344 binds to and results in increased activity of ADRB3 protein] which results in decreased activity of OXT protein (PMID 17632099)
